Organism: Homo sapiens
Category: Metabolite Pathway / Disease

## Summary
Dihydrolipoamide dehydrogenase deficiency, which is also known as DLDD, DLD, E3 deficiency, pyruvate dehydrogenase E3 deficiency, DLD deficiency, E3-deficient maple syrup urine disease, is a rare inherited inborn error of metabolism. DLD deficiency occurs in an estimated 1 in 35 000 to 48 000 individuals of Ashkenazi Jewish descent. DLDD is an autosomal recessive metabolic disorder characterized by mutations to the DLD gene, which codes for dihydrolipoamide dehydrogenase (DLD). DLD is a flavoprotein enzyme that oxidizes dihydrolipoamide to lipoamide. The DLD homodimer functions as the E3 component of the pyruvate, alpha-ketoglutarate, and branched-chain amino acid-dehydrogenase complexes and the glycine cleavage system, all of which are located in the mitochondrial matrix. DLDD is a combined deficiency of the branched-chain alpha-keto acid dehydrogenase complex (BCKDC), pyruvate dehydrogenase complex (PDC), and alpha-ketoglutarate dehydrogenase complex (KGDC). A common feature of dihydrolipoamide dehydrogenase deficiency is a potentially life-threatening buildup of lactic acid in tissues (lactic acidosis), which can cause nausea, vomiting, severe breathing problems, and an abnormal heartbeat. Neurological problems are also common in this condition; the first symptoms in affected infants are often decreased muscle tone (hypotonia) and extreme tiredness (lethargy). E3 deficiency is often associated with increased urinary excretion of alpha-keto acids, such as pyruvate. E3 deficiency can also be associated with increased concentrations of branched-chain amino acids, as observed in maple syrup urine disease (MSUD) and is sometimes referred to as MSUD type III, although patients with E3 deficiency have additional biochemical defects.

## Proteins
Mitochondrial pyruvate carrier 1 (MPC1, Q9Y5U8); Succinate dehydrogenase [ubiquinone] flavoprotein subunit, mitochondrial (SDHA, P31040); Succinate dehydrogenase [ubiquinone] cytochrome b small subunit, mitochondrial (SDHD, O14521); Succinate dehydrogenase cytochrome b560 subunit, mitochondrial (SDHC, Q99643); Pyruvate dehydrogenase E1 component subunit beta, mitochondrial (PDHB, P11177); Pyruvate carboxylase, mitochondrial (PC, P11498); Aconitate hydratase, mitochondrial (ACO2, Q99798); Dihydrolipoyllysine-residue succinyltransferase component of 2-oxoglutarate dehydrogenase complex, mitochondrial (DLST, P36957); Succinyl-CoA ligase [GDP-forming] subunit beta, mitochondrial (SUCLG2, Q96I99); Succinyl-CoA ligase [ADP/GDP-forming] subunit alpha, mitochondrial (SUCLG1, P53597); Isocitrate dehydrogenase [NAD] subunit alpha, mitochondrial (IDH3A, P50213); Isocitrate dehydrogenase [NAD] subunit gamma, mitochondrial (IDH3G, P51553); Isocitrate dehydrogenase [NAD] subunit beta, mitochondrial (IDH3B, O43837); Fumarate hydratase, mitochondrial (FH, P07954); Malate dehydrogenase, cytoplasmic (MDH1, P40925); Probable 2-oxoglutarate dehydrogenase E1 component DHKTD1, mitochondrial (DHTKD1, Q96HY7); Pyruvate dehydrogenase E1 component subunit alpha, somatic form, mitochondrial (PDHA1, P08559); Citrate synthase, mitochondrial (CS, O75390); Dihydrolipoyllysine-residue acetyltransferase component of pyruvate dehydrogenase complex, mitochondrial (DLAT, P10515); Dihydrolipoyl dehydrogenase, mitochondrial (DLD, P09622); Succinate dehydrogenase [ubiquinone] iron-sulfur subunit, mitochondrial (SDHB, P21912)

## Metabolites
Acetyl-CoA; Adenosine diphosphate; Adenosine triphosphate; Carbon dioxide; Citric acid; Coenzyme A; Coenzyme Q10; FAD; FADH; Fumaric acid; Guanosine diphosphate; Guanosine triphosphate; Hydrogen Ion; Hydrogen carbonate; Isocitric acid; L-Malic acid; NAD; NADH; Oxalacetic acid; Oxoglutaric acid; Phosphate; Pyruvic acid; QH2; Succinic acid; Succinyl-CoA; Water; cis-Aconitic acid

## Reactions and transport
1. Transport: Pyruvic acid [Cytosol] => Pyruvic acid [Mitochondrial Matrix]; transporter: Mitochondrial pyruvate carrier 1 (MPC1) in Mitochondrial Matrix
2. Pyruvic acid + Adenosine triphosphate + Hydrogen carbonate => Oxalacetic acid + Phosphate + Adenosine diphosphate; enzyme: Pyruvate carboxylase, mitochondrial (PC); EC 6.4.1.1; in Mitochondrial Matrix
3. Pyruvic acid + Coenzyme A + NAD => Acetyl-CoA + Carbon dioxide + NADH; enzyme: Pyruvate dehydrogenase complex (DLAT, PDHB, DLD, PDHA1); EC 1.2.4.1; in Mitochondrial Matrix
4. Acetyl-CoA + Water + Oxalacetic acid => Coenzyme A + Citric acid; enzyme: Citrate synthase, mitochondrial (CS); EC 2.3.3.1; in Mitochondrial Matrix
5. Citric acid <=> Water + cis-Aconitic acid; enzyme: Aconitate hydratase, mitochondrial (ACO2); EC 4.2.1.3; in Mitochondrion
6. Water + cis-Aconitic acid <=> Isocitric acid; enzyme: Aconitate hydratase, mitochondrial (ACO2); EC 4.2.1.3; in Mitochondrion
7. Isocitric acid + NAD => Carbon dioxide + Oxoglutaric acid + NADH + Hydrogen Ion; enzyme: Isocitrate dehydrogenase (IDH3G, IDH3B, IDH3A); EC 1.1.1.41; in Mitochondrial Matrix
8. Coenzyme A + Oxoglutaric acid + NAD => Succinyl-CoA + Carbon dioxide + NADH + Hydrogen Ion; enzyme: Oxoglutarate dehydrogenase complex (DHTKD1, DLST, DLD); EC 1.2.4.2; in Mitochondrial Matrix
9. Succinyl-CoA + Phosphate + Guanosine diphosphate <=> Succinic acid + Coenzyme A + Guanosine triphosphate; enzyme: Succinyl-CoA ligase (SUCLG2, SUCLG1); in Mitochondrial Matrix
10. Coenzyme Q10 + Succinic acid + FAD <=> Fumaric acid + FADH + QH2; enzyme: Succinate dehydrogenase (SDHC, SDHB, SDHD, SDHA); EC 1.3.5.1; in Mitochondrial Inner Membrane
11. L-Malic acid + NAD <=> Oxalacetic acid + NADH + Hydrogen Ion; enzyme: Malate dehydrogenase, cytoplasmic (MDH1); in Mitochondrial Matrix
12. L-Malic acid <=> Fumaric acid + Water; enzyme: Fumarate hydratase, mitochondrial (FH); EC 4.2.1.2; in Mitochondrial Matrix

## Linked pathways
Glutamate Metabolism (SMP0000072) via Oxoglutaric acid; Ketone Body Metabolism (SMP0000071) via Acetyl-CoA; Valine, Leucine, and Isoleucine Degradation (SMP0000032) via Acetyl-CoA; Oxidation of Branched-Chain Fatty Acids (SMP0000030) via Acetyl-CoA; Lysine Degradation (SMP0000037) via Acetyl-CoA; Glycolysis (SMP0000040) via Pyruvic acid; Alanine Metabolism (SMP0000055) via Oxalacetic acid, Oxoglutaric acid; Fatty Acid Metabolism (SMP0000051) via Acetyl-CoA; Urea Cycle (SMP0000059) via Fumaric acid; Aspartate Metabolism (SMP0000067) via Oxalacetic acid, Fumaric acid; Tryptophan Metabolism (SMP0000063) via Acetyl-CoA; Pyruvate Metabolism (SMP0000060) via Pyruvic acid, Oxalacetic acid, Acetyl-CoA; Mitochondrial Electron Transport Chain (SMP0000355) via FADH; Malate-Aspartate Shuttle (SMP0000129) via Oxalacetic acid, Oxoglutaric acid; Gluconeogenesis (SMP0000128) via Oxalacetic acid, Oxoglutaric acid, Pyruvic acid; Tyrosine Metabolism (SMP0000006) via Fumaric acid; Glucose-Alanine Cycle (SMP0000127) via Oxoglutaric acid; Propanoate Metabolism (SMP0000016) via Acetyl-CoA, Succinic acid; Arginine and Proline Metabolism (SMP0000020) via Fumaric acid

## References
PMID 7853374, PMID 16746382, PMID 9765291, PMID 18502856, PMID 9325289, PMID 171557, PMID 22628558, PMID 2227443, PMID 2748588, PMID 3034892, PMID 2323578, PMID 1702713, PMID 2376596, PMID 16554811, PMID 3174635, PMID 3191998, PMID 8406489

Pathway: Pyruvate Dehydrogenase Deficiency (E3) (SMP0000550, PW000526)